# Hydroxocobalamin
KEGG compound C08230
Also called: Vitamin B12a; Hydroxycobalamin; Hydroxycob(lll)alamin

## Properties
* Formula: C62H89CoN13O15P
* Exact mass: 1345.5671
* Mol weight: 1346.35

## Pathways
* Vitamin digestion and absorption (map04977)
* Cobalamin transport and metabolism (map04980)

## Networks
* Cobalamin transport and metabolism (nt06538)

## Comment
* Same as: D01027

## Cross-references
* CAS: 13422-51-0
* PubChem: 10429
* NIKKAJI: J2.206.660I
